Candidate Homo sapiens genes, from OCR of the figure and alias matching: PTEN, BACH2, FOXO1, FOXP3, SELL, C2, CCR7, IFNG
Candidate Mus musculus genes, from OCR of the figure and alias matching: Pten, Bach2, Foxo1, Foxp3, Sell, C2, Ccr7, Ifng

Caption: The activation of Akt by PI3Kδ leads to the phosphorylation of the BACH2 and FOXO1 transcription factors and their retention in the cytoplasm. BACH2 and FOXO1 regulate expression of key genes in Treg differentiation and function, including genes encoding FOXP3, L-selectin, CCR7 and IFNγ. Failure to activate this pathway upon PI3Kδ inhibition may prevent Treg from undergoing a differentiation program and migrating effectively to tumors in order to suppress anti-tumor responses. By contrast, constitutive PI3Kδ activation upon loss of PTEN may destabilize the Treg lineage, loss of FOXP3 and CD25 expression, resulting in loss of suppressive function of the Treg and production of pro-inflammatory cytokines instead of the normal immune-suppressive factors produced by Treg.
Paper: Targeting PI3K in cancer: impact on tumor cells, their protective stroma, angiogenesis and immunotherapy. Klaus Okkenhaug, et al. Cancer Discov. 2016 Oct;6(10):1090-1105. PMC5293166, F4
Pathway figure: Targeting PI3K in cancer: impact on tumor cells, their protective stroma, angiogenesis and immunotherapy
